Protein: Wasl (WASP like actin nucleation promoting factor)
Species: Rattus norvegicus
Database: PhosphoSitePlus regulatory sites
Protein type: Adaptor/scaffold; Motility/polarity/chemotaxis
UniProt: O08816

Modified sites with a known effect (6):
- T196 phosphorylation: KAKKKRLtKADIGTP | function: molecular association, regulation; protein conformation | process: cytoskeletal reorganization | note: inhibits actin polymerization in vitro; inhibits the filopodia promoting activity of N-WASP | PMID 22250195
- T202 phosphorylation: LTKADIGtPSNFQHI | domain PBD | function: molecular association, regulation; protein conformation | process: cytoskeletal reorganization | note: inhibits actin polymerization in vitro; inhibits the filopodia promoting activity of N-WASP | PMID 22250195
- S239 phosphorylation: LFDMCGIsEAQLKDR | domain PBD | process: cytoskeletal reorganization | note: phosphorylation of this site plays a role in regulation of actin polymerization | PMID 16257963
- T259 phosphorylation: IYDFIEKtGGVEAVK | function: molecular association, regulation; protein conformation | process: cytoskeletal reorganization | note: inhibits actin polymerization in vitro; inhibits the filopodia promoting activity of N-WASP | PMID 22250195
- S480 phosphorylation: KRSKAIHsSDEDEDD | process: endocytosis, induced; cytoskeletal reorganization | note: Phosphorylation induces CK2-A1 and N-WASP complex formation and regulate cell surface EGFR levels by endocytosis.  Phosphorylation reduces actin polymerization. | PMID 21610097
- S481 phosphorylation: RSKAIHSsDEDEDDD | process: endocytosis, induced; cytoskeletal reorganization | note: Phosphorylation induces CK2-A1 and N-WASP complex formation and regulate cell surface EGFR levels by endocytosis.  Phosphorylation reduces actin polymerization. | PMID 21610097
